IMP biosynthesis via de novo pathway in Shewanella sp. (strain MR-7)

Class: Purine metabolism

Sub-pathway: 5-amino-1-(5-phospho-D-ribosyl)imidazole-4-carboxamide from 5-amino-1-(5-phospho-D-ribosyl)imidazole-4-carboxylate
Step 1 of 2: Phosphoribosylaminoimidazole-succinocarboxamide synthase, gene purC (Shewmr7_0504), UniProt Q0HZE8, EC 6.3.2.6
  5-amino-1-(5-phospho-D-ribosyl)imidazole-4-carboxylate + L-aspartate + ATP = (2S)-2-[5-amino-1-(5-phospho-beta-D-ribosyl)imidazole-4-carboxamido]succinate + ADP + phosphate + 2 H(+) [RHEA:22628]
  Evidence for the pathway: by sequence model

Sub-pathway: N(2)-formyl-N(1)-(5-phospho-D-ribosyl)glycinamide from N(1)-(5-phospho-D-ribosyl)glycinamide (formate route)
Step 1 of 1: Formate-dependent phosphoribosylglycinamide formyltransferase, gene purT (Shewmr7_3101), UniProt Q0HS20, EC 6.3.1.21
  N(1)-(5-phospho-beta-D-ribosyl)glycinamide + formate + ATP => N(2)-formyl-N(1)-(5-phospho-beta-D-ribosyl)glycinamide + ADP + phosphate + H(+) [RHEA:24829]
  Function: Involved in the de novo purine biosynthesis. Catalyzes the transfer of formate to 5-phospho-ribosyl-glycinamide (GAR), producing 5-phospho-ribosyl-N-formylglycinamide (FGAR). Formate is provided by PurU via hydrolysis of 10-formyl-tetrahydrofolate.
  Evidence for the pathway: by sequence model

Sub-pathway: 5-amino-1-(5-phospho-D-ribosyl)imidazole from N(2)-formyl-N(1)-(5-phospho-D-ribosyl)glycinamide
Step 1 of 2: Phosphoribosylformylglycinamidine synthase, gene purL (Shewmr7_1309), UniProt Q0HX47, EC 6.3.5.3
  N(2)-formyl-N(1)-(5-phospho-beta-D-ribosyl)glycinamide + L-glutamine + ATP + H2O = 2-formamido-N(1)-(5-O-phospho-beta-D-ribosyl)acetamidine + L-glutamate + ADP + phosphate + H(+) [RHEA:17129]
  Location: Cytoplasm
  Function: Phosphoribosylformylglycinamidine synthase involved in the purines biosynthetic pathway. Catalyzes the ATP-dependent conversion of formylglycinamide ribonucleotide (FGAR) and glutamine to yield formylglycinamidine ribonucleotide (FGAM) and glutamate.
  Evidence for the pathway: by sequence model
Step 2 of 2: Phosphoribosylformylglycinamidine cyclo-ligase, gene purM (Shewmr7_2452), UniProt Q0HTW8, EC 6.3.3.1
  2-formamido-N(1)-(5-O-phospho-beta-D-ribosyl)acetamidine + ATP = 5-amino-1-(5-phospho-beta-D-ribosyl)imidazole + ADP + phosphate + H(+) [RHEA:23032]
  Location: Cytoplasm
  Evidence for the pathway: by sequence model
